Benzoylcholine
Homo sapiens, Comparative Toxicogenomics Database, MeSH D001588

Interactions in context:
- BCHE protein results in increased hydrolysis of Benzoylcholine (PMID 4998912)
- BCHE protein results in increased metabolism of Benzoylcholine (PMID 25054547)
- Benzoylcholine inhibits the reaction [BCHE protein results in increased hydrolysis of benzoylthiocholine] (PMID 31247192)
